dodecyl sulfate
Rattus norvegicus, Comparative Toxicogenomics Database, MeSH C028913

Dodecyl sulfate results in increased activity of protein:
- Trpv1 (PMID 19540328)

Interactions in context:
- capsazepine inhibits the reaction [dodecyl sulfate results in increased activity of TRPV1 protein] (PMID 19540328)
